Relations of Homo sapiens ZBTB12 in Comparative Toxicogenomics Database, through Pathway Commons

ZBTB12 is affected by 8-Br-cAMP [PMID 22079614]; Resveratrol [PMID 23557933]; acrylamide [PMID 28959563, 32763439]; aflatoxin B1 [PMID 27153756]; all-trans-retinoic acid [PMID 33167477]; aristolochic acid A [PMID 33212167]; benzo[a]pyrene [PMID 27901495]; bisphenol A [PMID 27685785]; urethane [PMID 28818685]; valproic acid [PMID 29154799].